Organism: Opitutus terrae (strain DSM 11246 / JCM 15787 / PB90-1)

Sub-pathway: isopentenyl diphosphate from 1-deoxy-D-xylulose 5-phosphate
Step 6 of 6: 4-hydroxy-3-methylbut-2-enyl diphosphate reductase, gene ispH (Oter_3652), UniProt B1ZXD4, EC 1.17.7.4
  isopentenyl diphosphate + 2 oxidized [2Fe-2S]-[ferredoxin] + H2O = (2E)-4-hydroxy-3-methylbut-2-enyl diphosphate + 2 reduced [2Fe-2S]-[ferredoxin] + 2 H(+) [RHEA:24488]
  dimethylallyl diphosphate + 2 oxidized [2Fe-2S]-[ferredoxin] + H2O = (2E)-4-hydroxy-3-methylbut-2-enyl diphosphate + 2 reduced [2Fe-2S]-[ferredoxin] + 2 H(+) [RHEA:24825]
  Cofactors: [4Fe-4S] cluster
  Function: Catalyzes the conversion of 1-hydroxy-2-methyl-2-(E)-butenyl 4-diphosphate (HMBPP) into a mixture of isopentenyl diphosphate (IPP) and dimethylallyl diphosphate (DMAPP). Acts in the terminal step of the DOXP/MEP pathway for isoprenoid precursor biosynthesis.
  Evidence for the pathway: by sequence model

Pathway: isopentenyl diphosphate biosynthesis via DXP pathway (isoprenoid biosynthesis) in Opitutus terrae (strain DSM 11246 / JCM 15787 / PB90-1).
